Ortholog: brevican
KEGG ortholog K06795
Symbol: BCAN

## Functional classification
KEGG Orthology (KO) > Brite Hierarchies > Protein families: signaling and cellular processes > Proteoglycans
KEGG Orthology (KO) > Brite Hierarchies > Protein families: signaling and cellular processes > Glycosaminoglycan binding proteins
KEGG Orthology (KO) > Brite Hierarchies > Protein families: signaling and cellular processes > Lectins
Proteoglycans > Extracellular matrix (ECM) proteoglycans > Aggrecan / versican family
Glycosaminoglycan binding proteins > Hyaluronan > Extracellular matrix or blood plasma proteins
Lectins > C-Type lectins > Lecticans

## Genes in model organisms
Homo sapiens (human): BCAN
Mus musculus (house mouse): Bcan
Rattus norvegicus (rat): Bcan
Danio rerio (zebrafish): bcan

## References
Viapiano MS et al. Novel tumor-specific isoforms of BEHAB/brevican identified in human malignant gliomas. Cancer Res 65:6726-33 (2005) PMID:16061654
